MNXR170622: reaction in the MetaNetX namespace

Reaction: N(4)-{alpha-D-Man-(1->2)-alpha-D-Man-(1->3)-[alpha-D-Man-(1->2)-alpha-D-Man-(1->3)-[alpha-D-Man-(1->2)-alpha-D-Man-(1->6)]-alpha-D-Man-(1->6)]-beta-D-Man-(1->4)-beta-D-GlaNAc-(1->4)-beta-D-GlcNAc}-L-asparaginyl-[protein] (N-glucan mannose isomer 8A1,2,3B1,2) + H2O = N(4)-(alpha-D-Man-(1->2)-alpha-D-Man-(1->3)-[alpha-D-Man-(1->2)-alpha-D-Man-(1->3)-[alpha-D-Man-(1->6)]-alpha-D-Man-(1->6)]-beta-D-Man-(1->4)-beta-D-GlcNAc-(1->4)-beta-D-GlcNAc)-L-asparaginyl-[protein] (N-glucan mannose isomer 7A1,2,3B2) + beta-D-mannose
Not balanced or not checked.
Compounds:
- N(4)-{alpha-D-Man-(1->2)-alpha-D-Man-(1->3)-[alpha-D-Man-(1->2)-alpha-D-Man-(1->3)-[alpha-D-Man-(1->2)-alpha-D-Man-(1->6)]-alpha-D-Man-(1->6)]-beta-D-Man-(1->4)-beta-D-GlaNAc-(1->4)-beta-D-GlcNAc}-L-asparaginyl-[protein] (N-glucan mannose isomer 8A1,2,3B1,2) (MNXM1090808; rheaG:14011)
- H2O (WATER; mnx:WATER), H2O, charge 0, SMILES [H]O[H]
- N(4)-(alpha-D-Man-(1->2)-alpha-D-Man-(1->3)-[alpha-D-Man-(1->2)-alpha-D-Man-(1->3)-[alpha-D-Man-(1->6)]-alpha-D-Man-(1->6)]-beta-D-Man-(1->4)-beta-D-GlcNAc-(1->4)-beta-D-GlcNAc)-L-asparaginyl-[protein] (N-glucan mannose isomer 7A1,2,3B2) (MNXM1090862; rheaG:14360)
- beta-D-mannose (MNXM731842; chebi:28563), C6H12O6, charge 0, SMILES OC[C@H]1O[C@@H](O)[C@@H](O)[C@@H](O)[C@@H]1O

The same reaction in each source database:
- Rhea 56016: N(4)-{alpha-D-Man-(1->2)-alpha-D-Man-(1->3)-[alpha-D-Man-(1->2)-alpha-D-Man-(1->3)-[alpha-D-Man-(1->2)-alpha-D-Man-(1->6)]-alpha-D-Man-(1->6)]-beta-D-Man-(1->4)-beta-D-GlaNAc-(1->4)-beta-D-GlcNAc}-L-asparaginyl-[protein] (N-glucan mannose isomer 8A1,2,3B1,2) + H2O = N(4)-(alpha-D-Man-(1->2)-alpha-D-Man-(1->3)-[alpha-D-Man-(1->2)-alpha-D-Man-(1->3)-[alpha-D-Man-(1->6)]-alpha-D-Man-(1->6)]-beta-D-Man-(1->4)-beta-D-GlcNAc-(1->4)-beta-D-GlcNAc)-L-asparaginyl-[protein] (N-glucan mannose isomer 7A1,2,3B2) + beta-D-mannose
